Organism: Homo sapiens

Regulation collected from pathway and interaction resources:
- FOXP3 (Forkhead box protein P3) regulates transcription of [this gene product] [HTRIdb; PMID 20554955]

Intercellular roles and location: cell surface, plasma membrane, plasma membrane transmembrane, receptor, transmembrane

Target: TRBC2
Identifier: A0A5B9
Protein name: T cell receptor beta constant 2